Canonical Wnt signaling pathway ( C. elegans endoderm induction Wnt signaling pathway Diagram )

Organism: Caenorhabditis elegans
Source: INOH (Pathway Commons 12) MI0032982; GO: Wnt signaling pathway (GO:0016055)

Contains the pathways:
- Signaling with Wnt (Canonical) ( C. elegans endoderm induction Wnt signaling pathway Diagram ) (followed by: ; ; )
- Wnt secretory pathway (Canonical) ( C. elegans endoderm induction Wnt signaling pathway Diagram ) (followed by: ; ; )
- Signaling without Wnt (Canonical) ( C. elegans endoderm induction Wnt signaling pathway Diagram )

Evidence (PubMed): 15473860

Steps in order:

Step 1: Activation
Inputs: NLK [cytosol]
Outputs: NLK [nucleus]
Regulated by: TAK1 [cytosol]
Where:
  NLK: family of Homo sapiens NLK; Caenorhabditis elegans lit-1
  TAK1: family of Homo sapiens MAP3K7; Caenorhabditis elegans mom-4
Evidence (PubMed): 12556497, 15473860, 10488343
Leads to: step 2

Step 2: Phosphorylation reaction
Inputs: TCF
Outputs: TCF_p {phosphorylated}
Compartment: nucleus
Catalysed by: NLK
Where:
  TCF: family of Homo sapiens TCF7, LEF1, TCF7L2, TCF7L1; Caenorhabditis elegans pop-1; Drosophila melanogaster pan; Xenopus laevis tcf7l1.L
  TCF_p: family of Homo sapiens TCF7, LEF1, TCF7L2, TCF7L1; Caenorhabditis elegans pop-1; Drosophila melanogaster pan; Xenopus laevis tcf7l1.L
Evidence (PubMed): 12556497, 15473860, 10380924, 15066285, 10391247
Leads to: step 3

Step 3: Translocation
Inputs: TCF_p {phosphorylated} [nucleus]
Outputs: TCF_p {phosphorylated} [cytosol]
Regulated by: 14-3-3 [cytosol]
Where:
  14-3-3: family of Homo sapiens YWHAZ, YWHAE, YWHAH, YWHAQ, SFN, YWHAB, YWHAG; Caenorhabditis elegans par-5
Evidence (PubMed): 15473860, 15066285

Step 4: Binding
Inputs: beta-catenin + Chibby
Outputs: beta-catenin:Chibby {form 2}
Compartment: nucleus
Where:
  beta-catenin: family of Homo sapiens CTNNB1; Caenorhabditis elegans wrm-1; Drosophila melanogaster arm; Xenopus laevis ctnnb1.L
  Chibby: any of CBY1
  beta-catenin:Chibby {form 2} = complex of Chibby, beta-catenin
Evidence (PubMed): 12712206, 15473860

Step 5: Binding
Inputs: ICAT + beta-catenin
Outputs: beta-catenin:Chibby {form 1}
Compartment: nucleus
Where:
  ICAT: family of Homo sapiens CTNNBIP1; Xenopus laevis ctnnbip1.L
  beta-catenin:Chibby {form 1} = complex of ICAT, beta-catenin
Evidence (PubMed): 15473860, 10898789

Step 6: Translocation
Inputs: Arrow/LRP5/6 [endoplasmic reticulum]
Outputs: Arrow/LRP5/6 [integral component of plasma membrane]
Regulated by: Boca/Mesd [endoplasmic reticulum]
Where:
  Arrow/LRP5/6: family of Homo sapiens LRP6, LRP5; Drosophila melanogaster arr
Evidence (PubMed): 12581524, 15473860, 12581525
Leads to: step 9, step 7

Step 7: Binding
Inputs: Kremen [integral component of plasma membrane] + Arrow/LRP5/6 [integral component of plasma membrane] + Dkk [extracellular]
Outputs: Dkk:Arrow/LRP5/6:Kremen [plasma membrane]
Where:
  Kremen: any of KREMEN1, KREMEN2
  Dkk: any of DKK4, DKK3, DKK1, DKK2
  Dkk:Arrow/LRP5/6:Kremen = complex of Kremen, Arrow/LRP5/6, Dkk
Evidence (PubMed): 12050670, 15473860
Leads to: step 8

Step 8: Translocation
Inputs: Arrow/LRP5/6 [integral component of plasma membrane]
Outputs: Arrow/LRP5/6 [endosome]
Evidence (PubMed): 12050670, 15473860

Step 9: Binding
Inputs: Arrow/LRP5/6 [integral component of plasma membrane] + Wise (IMR_0001162) [extracellular]
Outputs: Wise:Arrow/LRP5/6 {form 1} [plasma membrane]
Where:
  Wise:Arrow/LRP5/6 {form 1} = complex of Arrow/LRP5/6, Wise (IMR_0001162)
Evidence (PubMed): 12900447, 15473860

Step 10: Binding
Inputs: SFRP + Wnt {palmitoylated}
Outputs: Wnt:SFRP
Compartment: extracellular
Where:
  SFRP: any of SFRP4, FRZB, SFRP2
  Wnt: family of Homo sapiens WNT10A, WNT1, WNT5B, WNT7A, WNT8A, WNT11, WNT10B, WNT7B, WNT4, WNT3A, WNT3, WNT9B, WNT9A, WNT8B, WNT2B, WNT2, WNT16, WNT5A, WNT6; Caenorhabditis elegans mom-2; Drosophila melanogaster wg
  Wnt:SFRP = complex of Wnt {palmitoylated}, SFRP
Evidence (PubMed): 15473860, 9096311, 8824257

Step 11: Binding
Inputs: Wnt {palmitoylated} [extracellular] + HSPG [integral component of plasma membrane]
Outputs: Wnt:HSPG [plasma membrane]
Where:
  HSPG: any of HSPG2, SDC3, SDC4, GPC1, GPC4, CD44, SDC1, AGRN, SDC2
  Wnt:HSPG = complex of Wnt {palmitoylated}, HSPG
Evidence (PubMed): 10421371, 10978892, 15473860, 2158444

Step 12: Binding
Inputs: WIF + Wnt {palmitoylated}
Outputs: Wnt:WIF
Compartment: extracellular
Where:
  WIF: any of WIF1
  Wnt:WIF = complex of WIF, Wnt {palmitoylated}
Evidence (PubMed): 10201374, 15473860

Participating genes (sub-pathways included) (9): apr-1, lit-1, mom-1, mom-2, mom-4, par-5, pop-1, unc-37, wrm-1
Homo sapiens genes: AGRN, APC, AXIN1, AXIN2, BCL9, BTRC, CBY1, CD44, CREBBP, CSNK1E, CTNNB1, CTNNBIP1, CUL1, DKK1, DKK2, DKK3, DKK4, DVL1, DVL1P1, DVL2, DVL3, EP300, FRAT1, FRAT2, FRZB, FZD1, FZD10, FZD2, FZD3, FZD4, FZD5, FZD6, FZD7, FZD8, FZD9, GPC1, GPC4, GSK3B, HSPG2, IGS_0000036, IGS_0000037, IMR_0001162, IMR_0100839, KREMEN1, KREMEN2, LEF1, LRP5, LRP6, MAP3K7, NLK, O16147, PYGO1, PYGO2, SDC1, SDC2, SDC3, SDC4, SFN, SFRP2, SFRP4, SKP1, SMAD4, SMARCA4, TCF7, TCF7L1, TCF7L2, TLE1, TLE2, TLE3, TLE4, WIF1, WNT1, WNT10A, WNT10B, WNT11, WNT16, WNT2, WNT2B, WNT3, WNT3A, WNT4, WNT5A, WNT5B, WNT6, WNT7A, WNT7B, WNT8A, WNT8B, WNT9A, WNT9B, YWHAB, YWHAE, YWHAG, YWHAH, YWHAQ, YWHAZ
Drosophila melanogaster genes: Apc, Axn, Cul1, Roc1a, SkpA, arm, arr, boca, dsh, fz2, pan, por, slmb, wg
Xenopus laevis genes: apc.L, axin1.L, csnk1e.L, ctnnb1.L, ctnnbip1.L, frat2.S, tcf7l1.L, tle4.S